Text mining of the figure suggests these Homo sapiens genes: NGF, BDNF, CNTF, GDNF, LRR1, C2, RET, GFRA1

Caption: Neurotrophic factor signaling pathway. NGF has a high affinity with TrkA and facilitates differentiation and survival of neurons. BDNF has a high affinity with TrkB and enhances axonal growth and survival of neurons., NT-3 has a high affinity with TrkC and promotes the survival of neurons. CNTF signals, via the JAK/STAT pathway, have been widely and successfully used to facilitate the regeneration of retinal ganglion cell axons in adult rats. FGF signals through the PI3K/AKT pathway and stimulates proliferation, angiogenesis, and survival of neurons. GDNF can send signals through RET-independent or RET-dependent pathways. The latter can promote neuronal differentiation, survival, and migration., CNTF, ciliary neurotrophic factor; FGF, fibroblast growth factor; GDNF, glial cell-derived neurotrophic factor; JAK/STAT, Janus kinase/signal transducers and activators of transcription; NGF, nerve growth factor; NT-3, neurotrophin-3; PI3K/AKT, phosphoinositide 3 kinase/serine–threonine kinase; TrkA, tropomyosin receptor kinase A; TrkB, tropomyosin receptor kinase B; TrkC, tropomyosin receptor kinase C.
Paper: Cell Therapeutic Strategies for Spinal Cord Injury. Pinghui Zhou, et al. Adv Wound Care (New Rochelle). 2019 Nov 1;8(11):585-605. PMC6798812, Figure 11.
Pathway figure: Cell Therapeutic Strategies for Spinal Cord Injury
